One subsystem of OptFlux repository model Arabidopsis_core_model, a genome-scale metabolic model of Arabidopsis thaliana: 3 reactions.

1. Maintenance
   ATP + H2O, water -> ADP + H+, proton + Orthophosphate  (cytosol)

2. Maintenance
   H2O, water + ATP -> H+, proton + ADP + Orthophosphate  (chloroplast)

3. Maintenance
   H2O, water + ATP -> H+, proton + ADP + Orthophosphate  (mitochondrion)

Subsystem: maintenance